Regulon: AraR regulon
Species: Shewanella sp ANA-3
Database: RegPrecise 3
Biological process: Arabinose utilization
Effector: Arabinose
Regulator family: GntR/Others
Regulator locus tag: Shewana3_2068
Regulog: AraR - Shewanellaceae
Regulator type: Transcription factor
Regulation mode: repressor
Size: 18 genes in 5 operons
Method: comparative genomics reconstruction; positions are relative to the first gene's start codon

Regulated operons:
- omp(Ara). Site: AAGTAATACAATACTACTG at -520 (score 5.8). Genes: omp(Ara) (Shewana3_2085): Arabinose-regulated TonB-dependent outer membrane receptor.
- abnA-Shewana3_2087-araL. Site: CAGTAGTATTGTATTACTT at -85 (score 5.8). Genes: abnA (Shewana3_2086): Arabinan endo-1,5-alpha-L-arabinosidase (EC 3.2.1.99); Shewana3_2087: membrane protein, putative; araL (Shewana3_2088): L-arabinolactonase (EC 3.1.1.15).
- arb43. Site: TGGTATTACTATAATACCA at -45 (score 6). Genes: arb43 (Shewana3_2069): Hypothetical glycoside hydrolase, family 43, similar to arabinosidase.
- araB-araD-araA-araX. Sites: AAATCATATTGTATTACTA at -108 (score 4.8); TAGTAATATTGTAGTACTA at -81 (score 6.1). Genes: araB (Shewana3_2064): Ribulokinase (EC 2.7.1.16); araD (Shewana3_2065): L-ribulose-5-phosphate 4-epimerase (EC 5.1.3.4); araA (Shewana3_2066): L-arabinose isomerase (EC 5.3.1.4); araX (Shewana3_2067): Hypothetical phosphoglucomutase family hydrolase in arabinose utilization cluster.
- araC-araY-araM-araU-araV-araW-araZ-abfA1-abfA2. Site: TGGTATTATAGTAATACCA at -123 (score 6). Genes: araC (Shewana3_2070): L-arabonate dehydratase (EC 4.2.1.25); araY (Shewana3_2071): predicted L-arabinose 1-dehydrogenase (EC 1.1.1.46); araM (Shewana3_2072): L-arabinose-specific 1-epimerase (mutarotase); araU (Shewana3_2073): Predicted L-arabinose ABC transport system, periplasmic arabinose-binding protein; araV (Shewana3_2074): Predicted L-arabinose ABC transport system, ATP-binding protein; araW (Shewana3_2075): Predicted L-arabinose ABC transport system, permease protein 1; araZ (Shewana3_2076): Predicted L-arabinose ABC transport system, permease protein 2; abfA1 (Shewana3_2077): Alpha-L-arabinofuranosidase II precursor (EC 3.2.1.55), periplasmic; abfA2 (Shewana3_2078): Alpha-L-arabinofuranosidase II precursor (EC 3.2.1.55), cytoplasmic.
